Type: protein
Organism: Homo sapiens

Curated causal relations that act on it:
1. AP1 (complex: FOS, JUN) increases the expression of [this protein] by transcriptional regulation.
  Evidence (PMID 24383088; Homo sapiens, MCF-7 cell): Co-transfection experiments revealed that HIF-2α had greater potency on the [this protein] promoter activation than HIF-1α. Subsequent studies using wild-type and mutant HIF-2α demonstrated that DNA binding activity was not necessary but TADs were critical for [this protein] induction. Finally, co-transfection experiments indicated that HIF-2α cooperated with AP-1 family members in upregulating [this protein] transcription. These results suggest that the hypoxic signaling pathway may play a pivotal role in regulating the reprogramming factor [this protein], via non-canonical mechanisms involving partner transcription factor rather than by direct HIF transactivation.

Regulated entity: GLIS1
Identifier: Q8NBF1
Protein name: Zinc finger protein GLIS1